DUMP biosynthesis in Pseudoalteromonas translucida (strain TAC 125)

Class: Pyrimidine metabolism

Sub-pathway: dUMP from dCTP (dUTP route)
Step 1 of 2: dCTP deaminase, gene dcd (PSHAa1319), UniProt Q3IL08, EC 3.5.4.13
  dCTP + H2O + H(+) = dUTP + NH4(+) [RHEA:22680]
  Evidence for the pathway: by sequence model
